Compound: 3beta-Hydroxyergosta-7,24(24(1))-dien-4alpha-carboxylate
KEGG compound C22119

[Properties]
* Formula: C29H46O3
* Exact mass: 442.3447
* Mol weight: 442.67

[Reactions]
* 4alpha-Formylergosta-7,24(24(1))-dien-3beta-ol + 2 Ferrocytochrome b5 + Oxygen + 2 H+ <=> 3beta-Hydroxyergosta-7,24(24(1))-dien-4alpha-carboxylate + 2 Ferricytochrome b5 + H2O (R12374, EC 1.14.18.11)
* 3beta-Hydroxyergosta-7,24(24(1))-dien-4alpha-carboxylate + NAD+ <=> Episterone + NADH + CO2 + H+ (R12375, EC 1.1.1.418)
* 24-Methylenelophenol + 6 Ferrocytochrome b5 + 3 Oxygen + 6 H+ <=> 3beta-Hydroxyergosta-7,24(24(1))-dien-4alpha-carboxylate + 6 Ferricytochrome b5 + 4 H2O (R12378, EC 1.14.18.11)

[Pathways]
* Steroid biosynthesis (map00100)
* Metabolic pathways (map01100)
* Biosynthesis of secondary metabolites (map01110)

[Modules]
* Phytosterol biosynthesis, squalene 2,3-epoxide => campesterol/sitosterol (M00917)

[Classification]
* Lipids > ST  Sterol lipids > ST01 Sterols > ST0103 Ergosterols and C24-methyl derivatives

[Cross-references]
* PubChem: 405226311
